Reaction: ATP + D-Alanine + D-Lactate <-> ADP + Phosphate + D-Alanyl-D-lactate (SABIO-RK)
KEGG Reaction: R09588
MetaNetX Reaction: MNXR113004
Rhea Reaction: 37349
MetaCyc Reaction: RXN-11298

Enterococcus faecalis: D-alanine---D-alanine ligase (EC 6.3.2.4), vanB (Q06893). Source: Purification and characterization of the VanB ligase associated with type B vancomycin resistance in Enterococcus faecalis V583 (PMID 7957913).
  D-Alanine + D-Lactate + ATP => D-Alanyl-D-lactate + Phosphate + ADP; recombinant; pH 7.8; concentration(D-Alanine) 0.0004 to 0.004 M, Km(D-Lactate) 0.0114 ± 0.001 M, concentration(ATP) 0.01 M, kcat/Km(D-Lactate) 41.4 ± 2.4 M^-1 s^-1, kcat 0.47 ± 0.02667 s^-1
Enterococcus faecium: D-alanine---D-alanine ligase (EC 6.3.2.4), vanA (P25051). Source: Molecular basis for vancomycin resistance in Enterococcus faecium BM4147: biosynthesis of a depsipeptide peptidoglycan precursor by vancomycin resistance proteins VanH and VanA (PMID 1931965).
  ATP + D-Alanine + D-Lactate => ADP + D-Alanyl-D-lactate + Phosphate; recombinant; pH 8.6, 25 °C; concentration(D-Lactate) 0.002 to 0.04 M, Km(D-Alanine) 0.0032 M, Km(D-Lactate) 0.0071 M, concentration(D-Alanine) 0.001 M, concentration(ATP) 0.006 M, concentration(unknown compound) 0.128 mg/ml
  D-Lactate + ATP + D-Alanine => Phosphate + D-Alanyl-D-lactate + ADP; recombinant; pH 8.6; kcat 1.567 s^-1, concentration(D-Lactate) 0.05 M, concentration(D-Alanine) 0.01 M